1,6-alpha-D-Mannosyloligosaccharide(n+1) + H2O <=> D-Mannose + G10542(n)
KEGG reaction R06149

[Equation]
1,6-alpha-D-Mannosyloligosaccharide(n+1) + H2O <=> D-Mannose + G10542(n)

[Compounds]
  H2O (C00001, H2O)
  D-Mannose (C00159, C6H12O6)

[Enzymes]
  mannan exo-1,2-1,6-alpha-mannosidase (EC 3.2.1.137)
